Organism: Homo sapiens
Source: DisGeNet, disease

Members (3):
- POLR1C, POLR1D, TCOF1

Category: Mandibulofacial Dysostosis